Pathway: malonyl-CoA biosynthesis
Organism: Cellvibrio japonicus (strain Ueda107) (Pseudomonas fluorescens subsp. cellulosa)

Class: Lipid metabolism

Sub-pathway: malonyl-CoA from acetyl-CoA
Step 1 of 1: Acetyl-coenzyme A carboxylase carboxyl transferase subunit alpha, gene accA (CJA_1129), UniProt B3PBR5, EC 2.1.3.15
  N(6)-carboxybiotinyl-L-lysyl-[protein] + acetyl-CoA = N(6)-biotinyl-L-lysyl-[protein] + malonyl-CoA [RHEA:54728]
  Location: Cytoplasm
  Evidence for the pathway: by sequence model
Step 1 of 1: Acetyl-coenzyme A carboxylase carboxyl transferase subunit beta, gene accD (CJA_1753), UniProt B3PFP1, EC 2.1.3.15
  N(6)-carboxybiotinyl-L-lysyl-[protein] + acetyl-CoA = N(6)-biotinyl-L-lysyl-[protein] + malonyl-CoA [RHEA:54728]
  Cofactors: Zn(2+)
  Location: Cytoplasm
  Function: Component of the acetyl coenzyme A carboxylase (ACC) complex. Biotin carboxylase (BC) catalyzes the carboxylation of biotin on its carrier protein (BCCP) and then the CO(2) group is transferred by the transcarboxylase to acetyl-CoA to form malonyl-CoA.
  Evidence for the pathway: by sequence model
